MNXR132055: triacylglycerol lipase

Reaction: 25-Deacetylrifampicin + H(+) + acetate = rifampicin + H2O
Mass and charge balanced.
Compounds:
- 25-Deacetylrifampicin (MNXM166030; sabiorkM:28832), C41H56N4O11, charge 0, SMILES CO[C@H]1/C=C/O[C@@]2(C)OC3=C(C)C(O)=C4C(O)=C(/N=C(O)\C(C)=C\C=C\[C@H](C)[C@H](O)[C@@H](C)[C@@H](O)[C@@H](C)[C@H](O)[C@H]1C)/C(=C\NN1CCN(C)CC1)C(=O)C4=C3C2=O
- H(+) (MNXM1; mnx:PROTON), H, charge 1, SMILES [H+]
- acetate (MNXM26; chebi:30089), C2H3O2, charge -1, SMILES CC(=O)[O-]
- rifampicin (MNXM740424; chebi:71365), C43H58N4O12, charge 0, SMILES CO[C@H]1/C=C/O[C@@]2(C)OC3=C(C)C([O-])=C4C(O)=C(NC(=O)/C(C)=C\C=C\[C@H](C)[C@H](O)[C@@H](C)[C@@H](O)[C@@H](C)[C@H](OC(C)=O)[C@@H]1C)C(/C=N/N1CC[NH+](C)CC1)=C(O)C4=C3C2=O
- H2O (WATER; mnx:WATER), H2O, charge 0, SMILES [H]O[H]
EC numbers: 3.1.1; 3.1.1.3 (triacylglycerol lipase)

The same reaction in each source database:
- SABIO-RK 13452: H2O + Rifampicin = Acetate + 25-Deacetylrifampicin
